The 11 or 12 TMS YhfT (YhfT) Family (TC 9.B.118)
================================================

Transporter Classification Database family. Class 9: Incompletely Characterized Transport Systems; subclass 9.B: Putative transport proteins.

YhfT and YhfS are in the BirA (biotin) regulon (Rodionov et al., 2002).